SynGO synapse annotation of Capn1
GO-CAM causal activity model. Organism: Rattus norvegicus.
Rationale: Figure 1: A calpain-sensitive marker, pYSCS, was designed with an intervening sequence from the μ-calpain (CAPN1, calpain 1) cleavage site in α-spectrin. A PDZ cognate sequence that binds to PSD95 was added at the 3' end to facilitate retention of the expressed protein at postsynaptic sites. Figure 4c: Expression of YSCS in dissociated hippocampal neurons showed YSCS is concentrated in spine heads. Figure 5: "The utility of pYSCS as a reporter of glutamate receptor-induced calpain activation was initially examined in real-time imaging experiments in cultures of dissociated hippocampal neurons. Images collected before and 3 to 5 min after exposure of neurons to glutamate or NMDA revealed a substantial decrease in the FRET ratio in dendritic spines (Fig. 5 A-F)". Experimental description: M&M: "Transverse sections of hippocampus (350 μ) from rats on postnatal days 8-11 were prepared and maintained in culture as described previously (12). Hippocampal neurons were prepared from E18 rat embryos and maintained in culture for at least 3 weeks according to methods described by Sporns and Jenkinson (22)." "The encoded peptide sequence adjoining EYFP and ECFP consisted of 10 aa identical to the calpain-sensitive site in the 11th spectrin repeat of α-spectrin and flanked by glycine and serine residues [GSGSGQQEVYGMMPRDGSG; (20)]"
Gene products: Capn1

Annotated activities:
1. activity of Capn1 [cell-based assay, direct assay, over expression analysis: PMID 10688895]
   occurs in: postsynapse (part of glutamatergic synapse (part of hippocampal formation)) [PMID 10688895]